# C1c-C1y:C1c+*-*+C1y:C5a+O1a-C1z+O1a; C5a-C1z:*-O2x:C1b+C1c+O5a-C1b+C1y+O1a
KEGG reaction class RC03034 (atom-type changes at the reaction centre, the different atoms and the matched atoms)

Substrate-product pairs
* D-Fructose 1,6-bisphosphate / 6-Deoxy-5-ketofructose 1-phosphate
* D-Fructose 1-phosphate / 6-Deoxy-5-ketofructose 1-phosphate

Reactions
* Methylglyoxal + D-Fructose 1,6-bisphosphate <=> D-Glyceraldehyde 3-phosphate + 6-Deoxy-5-ketofructose 1-phosphate (R10049)
* Methylglyoxal + D-Fructose 1-phosphate <=> D-Glyceraldehyde + 6-Deoxy-5-ketofructose 1-phosphate (R10050)

Pathways
* Phenylalanine, tyrosine and tryptophan biosynthesis (rn00400)
* Metabolic pathways (rn01100)
* Biosynthesis of secondary metabolites (rn01110)

Orthologs
* fructose-bisphosphate aldolase / 6-deoxy-5-ketofructose 1-phosphate synthase [EC:4.1.2.13 2.2.1.11] (K16305)
